Pathway figure: The pathway of Tyr biosynthesis
Paper: The Biosynthetic Pathways for Shikimate and Aromatic Amino Acids in Arabidopsis thaliana. Vered Tzin, et al. Arabidopsis Book. 2010;8:e0132. PMC3244902, F5
Text mining of the figure suggests these Homo sapiens genes: DLD, DLAT, PDHX, PDHA1, PDHB, PDHA2

Caption: The pathway of Tyr biosynthesis. Enzymes involved in the biosynthesis of Tyr. N.D. not detected in Arabidopsis plants
